# Biosynthesis of unsaturated fatty acids (PW002403)

Organism: Saccharomyces cerevisiae S288C
Source: YMDB

## Reactions of these enzymes among the pathway's metabolites
1. Adenosine triphosphate + Linoleic acid + Coenzyme A <=> Adenosine monophosphate + Pyrophosphate; enzyme: Long-chain-fatty-acid--CoA ligase 4 (FAA4), Long-chain-fatty-acid--CoA ligase 1 (FAA1), Long-chain-fatty-acid--CoA ligase 3 (FAA3)
2. Adenosine triphosphate + cerotic acid + Coenzyme A <=> Adenosine monophosphate + Pyrophosphate + hexacosanoyl-CoA; enzyme: Very long-chain fatty acid transport protein (FAT1)
3. Phytosphingosine + hexacosanoyl-CoA => hydron + Coenzyme A + N-hexacosanoyl-C20-4-hydroxysphinganine; enzyme: Ceramide synthase subunit LIP1 (LIP1)
4. Palmitic acid + Adenosine triphosphate + Coenzyme A => Adenosine monophosphate + Pyrophosphate + Palmityl-CoA; enzyme: Long-chain-fatty-acid--CoA ligase 4 (FAA4), Very long-chain fatty acid transport protein (FAT1), Long-chain-fatty-acid--CoA ligase 1 (FAA1), Long-chain-fatty-acid--CoA ligase 3 (FAA3), Long-chain-fatty-acid--CoA ligase 2 (FAA2)
5. Palmityl-CoA + L-Serine => 3-Dehydrosphinganine + Carbon dioxide; enzyme: Serine palmitoyltransferase 1 (LCB1)
6. hydron + NADPH + 3-Dehydrosphinganine => NADP + Sphinganine; enzyme: 3-ketodihydrosphingosine reductase TSC10 (TSC10)
7. Sphinganine + NADPH + hydron + oxygen => NADP + Phytosphingosine + water; enzyme: Sphingolipid C4-hydroxylase SUR2 (SUR2)
8. Palmityl-CoA + L-Serine => 3-Dehydrosphinganine + Carbon dioxide + Coenzyme A; enzyme: Serine palmitoyltransferase 1 (LCB1)
9. Palmityl-CoA + malonyl-CoA + hydron => Carbon dioxide + 3-oxooctadecanoyl-CoA + Coenzyme A; enzyme: Elongation of fatty acids protein 1 (ELO1)
10. 3-oxooctadecanoyl-CoA + hydron + NADPH => NADP + (3R)-3-hydroxy-stearoyl-CoA; enzyme: 3-oxoacyl-[acyl-carrier-protein] reductase (OAR1)
11. (3R)-3-hydroxy-stearoyl-CoA => trans-octadec-2-enoyl-CoA + water; enzyme: Peroxisomal hydratase-dehydrogenase-epimerase (FOX2)
12. trans-octadec-2-enoyl-CoA + hydron + NADPH => stearoyl-CoA + NADP; enzyme: Enoyl-[acyl-carrier protein] reductase [NADPH, B-specific], mitochondrial (ETR1)
13. stearoyl-CoA + hydron + malonyl-CoA => 3-oxoicosanoyl-CoA + Coenzyme A + Carbon dioxide; enzyme: Elongation of fatty acids protein 1 (ELO1)
14. 3-oxoicosanoyl-CoA + NADPH + hydron => (3R)-3-hydroxy-arachidoyl-CoA + NADP; enzyme: 3-oxoacyl-[acyl-carrier-protein] reductase (OAR1)
15. (3R)-3-hydroxy-arachidoyl-CoA => water + (2E)-eicosenoyl-CoA; enzyme: Peroxisomal hydratase-dehydrogenase-epimerase (FOX2)
16. (2E)-eicosenoyl-CoA + hydron + NADPH => Eicosanoyl-CoA + NADP; enzyme: Enoyl-[acyl-carrier protein] reductase [NADPH, B-specific], mitochondrial (ETR1)
17. Eicosanoyl-CoA + malonyl-CoA + hydron => Coenzyme A + Carbon dioxide + 3-oxodocosanoyl-CoA; enzyme: Elongation of fatty acids protein 1 (ELO1)
18. 3-oxodocosanoyl-CoA + hydron + NADPH => NADP + (3R)-3-hydroxy-docosanoyl-CoA; enzyme: 3-oxoacyl-[acyl-carrier-protein] reductase (OAR1)
19. (3R)-3-hydroxy-docosanoyl-CoA => water + trans-docos-2-enoyl-CoA; enzyme: Peroxisomal hydratase-dehydrogenase-epimerase (FOX2)
20. trans-docos-2-enoyl-CoA + hydron + NADPH => Docosanoyl-CoA + NADP; enzyme: Enoyl-[acyl-carrier protein] reductase [NADPH, B-specific], mitochondrial (ETR1)
21. Docosanoyl-CoA + malonyl-CoA + hydron => Coenzyme A + Carbon dioxide + 3-oxotetracosanoyl-CoA; enzyme: Elongation of fatty acids protein 1 (ELO1)
22. 3-oxotetracosanoyl-CoA + NADPH + hydron => (3R)-hydroxytetracosanoyl-CoA + NADP; enzyme: 3-oxoacyl-[acyl-carrier-protein] reductase (OAR1)
23. (3R)-hydroxytetracosanoyl-CoA => water + (2E)-lignocerenoyl-CoA; enzyme: Peroxisomal hydratase-dehydrogenase-epimerase (FOX2)
24. (2E)-lignocerenoyl-CoA + hydron + NADPH => NADP + Tetracosanoyl-CoA; enzyme: Enoyl-[acyl-carrier protein] reductase [NADPH, B-specific], mitochondrial (ETR1)
25. Tetracosanoyl-CoA + malonyl-CoA + hydron => Coenzyme A + Carbon dioxide + 3-oxohexacosanoyl-CoA; enzyme: Elongation of fatty acids protein 1 (ELO1)
26. 3-oxohexacosanoyl-CoA + hydron + NADPH => NADP + (3R)-hydroxyhexacosanoyl-CoA; enzyme: 3-oxoacyl-[acyl-carrier-protein] reductase (OAR1)
27. (3R)-hydroxyhexacosanoyl-CoA => water + (2E)-cerotenoyl-CoA; enzyme: Peroxisomal hydratase-dehydrogenase-epimerase (FOX2)
28. (2E)-cerotenoyl-CoA + hydron + NADPH => hexacosanoyl-CoA + NADP; enzyme: Enoyl-[acyl-carrier protein] reductase [NADPH, B-specific], mitochondrial (ETR1)
29. water + Tetracosanoyl-CoA => lignoceric acid + hydron + Coenzyme A; enzyme: Peroxisomal acyl-coenzyme A thioester hydrolase 1 (TES1)
30. Adenosine triphosphate + lignoceric acid + Coenzyme A <=> Adenosine monophosphate + Pyrophosphate + Tetracosanoyl-CoA; enzyme: Very long-chain fatty acid transport protein (FAT1)
31. stearoyl-CoA + water => hydron + Coenzyme A + stearic acid; enzyme: Peroxisomal acyl-coenzyme A thioester hydrolase 1 (TES1)
32. stearic acid + Adenosine triphosphate + Coenzyme A <=> Adenosine monophosphate + Pyrophosphate + stearoyl-CoA; enzyme: Long-chain-fatty-acid--CoA ligase 4 (FAA4), Long-chain-fatty-acid--CoA ligase 1 (FAA1), Long-chain-fatty-acid--CoA ligase 3 (FAA3)
33. stearoyl-CoA + NADPH + hydron + oxygen => water + NADP + oleoyl-CoA; enzyme: Acyl-CoA desaturase 1 (OLE1)
34. Palmityl-CoA + water => hydron + Coenzyme A + Palmitic acid; enzyme: Peroxisomal acyl-coenzyme A thioester hydrolase 1 (TES1)
35. hydron + malonyl-CoA + oxygen + NADPH + Palmitic acid => NADP + Carbon dioxide + Coenzyme A + Oleic acid + water; enzyme: Elongation of fatty acids protein 1 (ELO1)
36. Adenosine triphosphate + Coenzyme A + Oleic acid <=> Adenosine monophosphate + Pyrophosphate + oleoyl-CoA; enzyme: Long-chain-fatty-acid--CoA ligase 4 (FAA4), Long-chain-fatty-acid--CoA ligase 1 (FAA1), Long-chain-fatty-acid--CoA ligase 3 (FAA3)

## Proteins
Long-chain-fatty-acid--CoA ligase 4 (FAA4, YMR246W, P47912); Very long-chain fatty acid transport protein (FAT1, YBR041W, P38225); Serine palmitoyltransferase 1 (LCB1, YMR296C, P25045); Acyl-coenzyme A oxidase (POX1, YGL205W, P13711); Long-chain-fatty-acid--CoA ligase 1 (FAA1, YOR317W, P30624); Long-chain-fatty-acid--CoA ligase 3 (FAA3, YIL009W, P39002); Elongation of fatty acids protein 1 (ELO1, YJL196C, P39540); Long-chain-fatty-acid--CoA ligase 2 (FAA2, YER015W, P39518); 3-ketoacyl-CoA thiolase, peroxisomal (POT1, YIL160C, P27796); Peroxisomal acyl-coenzyme A thioester hydrolase 1 (TES1, YJR019C, P41903); Peroxisomal hydratase-dehydrogenase-epimerase (FOX2, YKR009C, Q02207); 3-ketodihydrosphingosine reductase TSC10 (TSC10, YBR265W, P38342); Sphingolipid C4-hydroxylase SUR2 (SUR2, YDR297W, P38992); Enoyl-[acyl-carrier protein] reductase [NADPH, B-specific], mitochondrial (ETR1, YBR026C, P38071); Enoyl reductase TSC13 (TSC13, YDL015C, Q99190); 3-oxoacyl-[acyl-carrier-protein] reductase (OAR1, YKL055C, P35731); Acyl-CoA desaturase 1 (OLE1, YGL055W, P21147); Ceramide synthase subunit LIP1 (LIP1, SCY_4480, A6ZN14)

## Metabolites
Coenzyme A; Palmitic acid; Adenosine monophosphate; Adenosine triphosphate; L-Serine; Oleic acid; 3-Dehydrosphinganine; Pyrophosphate; Phytosphingosine; Palmityl-CoA; Sphinganine; NADPH; NADP; trans-octadec-2-enoyl-CoA; 3-oxooctadecanoyl-CoA; palmitoyl-CoA; decanoyl-CoA; malonyl-CoA; hexacosanoyl-CoA; stearoyl-CoA; oleoyl-CoA; stearic acid; lignoceric acid; 3-oxoicosanoyl-CoA; 3-oxodocosanoyl-CoA; 3-oxotetracosanoyl-CoA; cerotic acid; hydron; Linoleic acid; water; oxygen; Tetracosanoyl-CoA; Carbon dioxide; 3-oxohexacosanoyl-CoA; lignocerate; oleate; (2S,3S,4R)-2-aminoicosane-1,3,4-triol; 4-Hydroxysphinganine; hexadecanoic acid; Eicosanoyl-CoA; Docosanoyl-CoA; (3R)-3-hydroxy-stearoyl-CoA; (3R)-3-hydroxy-arachidoyl-CoA; (2E)-eicosenoyl-CoA; (3R)-3-hydroxy-docosanoyl-CoA; trans-docos-2-enoyl-CoA; (3R)-hydroxytetracosanoyl-CoA; (2E)-lignocerenoyl-CoA; (3R)-hydroxyhexacosanoyl-CoA; (2E)-cerotenoyl-CoA; N-hexacosanoyl-C20-4-hydroxysphinganine